Pathway figure: NET formation by autophagy signaling pathway
Paper: Exploring neutrophil extracellular traps: mechanisms of immune regulation and future therapeutic potential. Fan Gao, et al. Exp Hematol Oncol. 2025;14(NA). PMC12123823, F2
Automatic matches of the figure's words to Homo sapiens gene names (unchecked): PRKAA1, PRKAA2, PRKAB1, PRKAB2, PRKAG1, PRKAG2, PRKAG3, FPR1, IRF6, PIK3CA, PIK3CB, PIK3CD, PIK3CG, PIK3R3, PIK3R4, PIK3R5, PIK3R6, PIK3R1, PIK3R2, FPR2, FPR3, HIF1A, EDN1, AKT1, AKT2, AKT3, MTOR, CLEC4E, DDIT4

Caption: Regulation of NET formation by autophagy signaling pathway. Autophagy within cells synergistically influences the formation of NETs, with the process of NET formation being contingent upon cellular autophagy
